Automatic matches of the figure's words to Homo sapiens gene names (unchecked): NOTCH3, NOTCH2, NOTCH1, NOTCH4, ADAM17

Caption: Schematic representation of the Notch signaling pathway. The interaction between Notch receptor on one cell and its ligands on the neighboring cell results in the proteolytic cleavage of Notch receptor and release of its inter-cellular domain (NICD) into the cytoplasm. NICD therefore translocates to the nucleus and interacts with cofactors to regulate the expression of downstream genes.
Paper: Stem Cell Fate Determination during Development and Regeneration of Ectodermal Organs. Lucía Jiménez-Rojo, et al. Front Physiol. 2012;3:107. PMC3336109, F6
Pathway figure: Schematic representation of the Notch signaling pathway
